TVP23C
Organism: Homo sapiens
Identifier: Q96ET8
Protein name: Golgi apparatus membrane protein TVP23 homolog C

Regulation collected from pathway and interaction resources:
1. FOXP3 (Forkhead box protein P3) regulates transcription of TVP23C [HTRIdb; PMID 20554955]
2. STAT6 (Signal transducer and activator of transcription 6) regulates transcription of TVP23C [PAZAR; PMID 21828071]

Intercellular roles and location: intracellular, transmembrane